# abca
Organism: Homo sapiens
Source: Surfaceome, functional category of intercellular communication
Parent category: transporter

Members (11):
ABCA1, ABCA12, ABCA13, ABCA2, ABCA3, ABCA4, ABCA5, ABCA6, ABCA7, ABCA8, ABCA9